Regulon: HrcA regulon
Organism: Streptococcus mutans UA159
Source: RegPrecise 3
Regulator type: Transcription factor
Regulation mode: repressor
Size: 4 genes in 2 operons
Method: comparative genomics reconstruction; positions are relative to the first gene's start codon
Biological process: Heat shock response
Effector: Heat shock
Regulator family: HrcA
Regulator locus tag: SMU.80
Regulog: HrcA - Streptococcaceae

Regulated operons:
- groS-groL. Site: TTAGCACTCAGTATATTGGAGTGCTAA at -46 (score 7). Genes: groS (SMU.1955): Heat shock protein 60 family co-chaperone GroES; groL (SMU.1954): Heat shock protein 60 family chaperone GroEL.
- hrcA-grpE. Sites: TTAGCACTCAAGCAGAAAGAGTGCTAA at -143 (score 7.5); TTAGCAGTCGTCTGTTAAGAGTGCTAA at -59 (score 7.2). Genes: hrcA (SMU.80): Heat shock response transcriptional regulator HrcA, HrcA family; grpE (SMU.81): Heat shock protein GrpE.
